Text mining of the figure suggests these Homo sapiens genes: KRT7, TPM3, RTKN, MDFI, MUC1, MMP1, ROBO4, CCND1, BRCA2, KLF4, EIF4E, NFIB, VASN, FLNA, AHNAK, MDM2, BCL2, MYC, CBFB, F11R, CLINT1, INSR, ABRACL

Caption: Validated target genes (grey nodes) mapped to pathway annotations derived from literature and gene ontology using Ingenuity Pathway Analysis (IPA, http://www.ingenuity.com) A Mir143 regulatory network B and Mir145 regulatory network. The solid lines connecting molecules represent a direct relation and dotted lines an indirect relation. IPA constructs networks that optimize for both interconnectivity and number of Focus Genes (the grey nodes) under the constraint of a maximal network size. White nodes are added by the algorithm to build a highly connected molecular network between Focus Genes
Paper: Transcriptional landscape of mouse-aged ovaries reveals a unique set of non-coding RNAs associated with physiological and environmental ovarian dysfunctions. Danila Cuomo, et al. Cell Death Discov. 2018;4:112. PMC6281605, F2
Pathway figure: Transcriptional landscape of mouse-aged ovaries reveals a unique set of non-coding RNAs associated with physiological and environmental ovarian dysfunctions
